Phenoxyacetates
organism not stated, Comparative Toxicogenomics Database, MeSH D010642

Interactions in context:
- Phenoxyacetates binds to and results in decreased activity of ADORA2A protein (PMID 18329269)
